Caption: The proposed virtuous circle sketched here over a backdrop of a putative submarine green rust-mackinawite-greigite mound is intended to identify envisioned reactions demonstrated, or yet to be investigated in the lab—steps toward the first ligand-accelerated autocatalytic cycle (numbered reactions are specified in ). It models denitrifying methanotrophic acetogenesis as the proposed pathway to the emergence of life in a submarine alkaline hydrothermal mound [,]. This model was conceived partly as a response to the generally trivial and intermittent yields of methane in our hydrothermal experiments []. Note, given the high kinetic barrier to the reduction of carbon dioxide, a short cut to formate may have been initially offered by the serpentinization reaction []. As the main drivers to the overall process are the pH and redox vectors (likely involving molybdenum as an electron bifurcator) operating across the inorganic membrane, we predict that green rust will prove to act as a general redox and pH disequilibria-converting engine in, and comprising, the membrane, supported by FeNi-sulfide catalysis and electron transfer [,,,,,,,,,,,,,]. The conditions responsible for these putative steps were probably localized somewhere on the margins of the mound and are only separated on this sketch for clarity.
Paper: Green Rust: The Simple Organizing ‘Seed’ of All Life?. Michael J. Russell. Life (Basel). 2018 Sep;8(3):35. PMC6161180, F1
Pathway figure: Green Rust: The Simple Organizing ‘Seed’ of All Life?
